Hacl1, 2-hydroxyacyl-CoA lyase 1 (Mus musculus)

Lipid-related gene in the LIPID MAPS Proteome Database (LMP001823). Gene ID 56794. UniProt Q9QXE0.

Synonyms: 1600020H07Rik; Hpcl; Phyh2
Alternate names: 2-hydroxyacyl-CoA lyase 1; 2-HPCL; 2-hydroxyphytanoyl-CoA lyase; phytanoyl-CoA 2-hydroxylase 2
Map Location: 14 B 14
EC Number: 4.1.-.-
Catalytic Activity: 2-hydroxyphytanoyl-CoA = pristanal + formyl- CoA.
Cofactor: Name=Mg(2+); Xref=ChEBI:CHEBI:18420; Evidence={ECO:0000250}; Note=Binds 1 Mg(2+) ion per subunit. {ECO:0000250};
Cofactor: Name=thiamine diphosphate; Xref=ChEBI:CHEBI:58937; Evidence={ECO:0000250}; Note=Binds 1 thiamine pyrophosphate per subunit. {ECO:0000250};
Function: Catalyzes a carbon-carbon cleavage reaction; cleaves a 2-hydroxy-3-methylacyl-CoA into formyl-CoA and a 2-methyl-branched fatty aldehyde. {ECO:0000250}.
Pathway: Lipid metabolism; fatty acid metabolism.
Similarity: Belongs to the TPP enzyme family. {ECO:0000305}.
Subcellular Location: Peroxisome {ECO:0000250}.
Subunit: Homotetramer. {ECO:0000250}.
KEGG pathways: Peroxisome
Reactome pathways: Alpha-oxidation of phytanate; Peroxisomal lipid metabolism
GO function: carbon-carbon lyase activity (ISS); lyase activity (IDA); magnesium ion binding (IEA); thiamine pyrophosphate binding (ISS)
GO process: fatty acid alpha-oxidation (ISS); lipid metabolic process (IDA); protein oligomerization (IEA)
GO component: peroxisome (ISS)
Domains: DHS-like NAD/FAD-binding domain; Thiamin diphosphate-binding fold; Thiamine pyrophosphate enzyme, C-terminal TPP-binding; Thiamine pyrophosphate enzyme, N-terminal TPP-binding domain; Thiamine pyrophosphate enzyme, central domain